Automatic matches of the figure's words to Homo sapiens gene names (unchecked): LSP1, SYK, NLRP3, CAP1, CBLB, RHOA, AN, TH, BCL3, FRY, TRO, CCL2, CCL17, MDM2

Caption: The diagram highlights the relevant pathway anti-AD core targets (SRC, SHP2 (PTPN11), ERK (MAPK1 and MAPK2), AP-1 (JUN), PI3K (PIK3CA), IL-6, and Cox-2 (PTGS2)) through a discernible pink hue
Paper: Network pharmacology and in silico analysis reveal Kochiae Fructus as a potential therapeutic against atopic dermatitis through immunomodulatory pathway interactions. Shakeel Ahmad Khan, et al. PLoS One. 2025;20(4). PMC11967982, F13
Pathway figure: C-type lectin receptor signaling pathway (Pathway ID: hsa04625) from KEGG pathways
